EC 2.4.2.14: amidophosphoribosyltransferase (BRENDA) (part 3 of 3)
Reaction: 5-phospho-beta-D-ribosylamine + diphosphate + L-glutamate = L-glutamine + 5-phospho-alpha-D-ribose 1-diphosphate + H2O

Storage:
- -20°C or 4°C, cell-free extract, overnight, more than 50% loss of activity; Homo sapiens [Wood 1973]
- -20°C, crude, more than 50% loss of activity overnight; Homo sapiens [Wood 1973]
- 2-mercaptoethanol and phosphoribosyldiphosphate stabilize during storage at 4°C; Columba livia [Itoh 1976]
- 2-mercaptoethanol stabilizes during storage; Columba livia [Caskey 1964]
- 3°C, crude mutant enzyme extract, inactivation overnight, partially purified mutant enzyme: inactivation within 72 h, PMSF stabilizes; Schizosaccharomyces pombe [Nagy 1974]
- 3°C, crude or partially purified wild-type enzyme, at least 72 h stable; Schizosaccharomyces pombe [Nagy 1974]
- 4°C, 25% loss of activity per day; Glycine max [Reynoldds 1984]
- 4°C, 50 mM phosphate bufer, pH 7.4, 5 mM MgCl2, 60 mM 2-mercaptoethanol, at least 4 weeks, no loss of activity; Homo sapiens [Holmes 1973]
- 4°C, in phosphate buffer, pH 7.4, 60 mM 2-mercaptoethanol and phosphoribosyldiphosphate, at least 10 days; Columba livia [Itoh 1976]
- 4°C, partially purified preparation in 50 mM phosphate buffer, pH 7.4, 5 mM Mg2+ and 60 mM 2-mercaptoethanol, at least 4 weeks; Homo sapiens [Holmes 1973]
- 4°C, phosphate buffer, 10 d, 40% loss of activity; Homo sapiens [Holmes 1973]
- phosphate stabilizes during storage; Columba livia [Itoh 1976]
- PMSF stabilizes during storage; Schizosaccharomyces pombe [Nagy 1974]
- storage in 25 mM Tris buffer inactivates with 26% or 4% residual activity after 6 or 10 days, respectively; Columba livia [Itoh 1976]

Oxidation stability:
- amido- and aminotransferase activity is lost after exposure to oxygen; Mus musculus [Holmes 1981]
- anaerobic conditions stabilize; Escherichia coli, Bacillus subtilis [Messenger 1979, Wong 1981]
- in vitro O2 oxidizes iron in the Fe-S cluster to the high spin ferric state and sulfur to a mixtur of S in thiocystine residues plus other unidentified products; Bacillus subtilis [Zalkin 1983]
- low concentrations of thiols e.g. dithiothreitol or 2-mercaptoethanol accelerate aerobic inactivation; Escherichia coli [Messenger 1979]
- O2, rather than peroxide, superoxide, hydroxyl radical or singlet oxygen, inactivates, allosteric inhibitors, such as AMP, ADP, GMP or GDP modulate the rate of inactivation; Bacillus subtilis [Bernlohr 1981]
- oxygen inactivates during purification; Escherichia coli [Messenger 1979]
- oxygen sensitive enzyme; Cricetulus griseus, Mus musculus, Homo sapiens [Holmes 1981]
- oxygen-labile in vivo and in vitro, AMP protects; Bacillus subtilis [Wong 1981]

Crystal structure:
- crystal structure at 3.0 A; Bacillus subtilis [Muchmore 1998]
- crystal structure in the absence of ligands at 2.0 A, and with bound AMP at 2.5 A; Escherichia coli [Muchmore 1998]
- crystal structure of 6-diazo-5-oxonorleucine inactivated enzyme at 2.3 A resolution; Escherichia coli [Kim 1996]
- crystals of the ternary enzyme-ADP-GMP complex are grown in glass melting point capillaries by the microbath method, 20 mg/ml enzyme are incubated with 1 mM ADP, 1 mM GMP, and 5 mM MgCl2 and mixed with an equal volume of 24% polyethylene glycol 8000, 200 mM KCl, 50 mM N-(2-hydroxyethyl)piperazine-N'-3-propanesulfonic acid, pH 7.9, brown crystals emerge after 6-12 weeks; Bacillus subtilis [Chen 1997]
- sitting drop vapor diffusion method, using 0.1 M sodium citrate tribasic pH 5.6, 1.5 M ammonium phosphate monobasic, and 0.1 M citric acid pH 3.4; Arabidopsis thaliana [Cao 2020]
- when mapped onto the structure from Bacillus subtilis GPRAT (PDB: 1AO0), the site of mutation R264K lies within 10 A of the glutaminase site; Arabidopsis thaliana [Walsh 2007]

Cloning:
- amplified from seedling cDNA library to encode 11-amino acid autoprocessing propeptide, N-terminal cysteine for an active enzyme and deleted chloroplast transit peptide, in pCR2.1TOPO for sequencing, in pET26b for expression in Escherichia coli BL21(DE3); Arabidopsis thaliana [Walsh 2007]
- expressed in Escherichia coli BL21 cells; Arabidopsis thaliana [Cao 2020]
- expression in Escherichia coli; Bacillus subtilis, Aquifex aeolicus [Zalkin 1983, Bera 2000]
- expression of wild-type and K338Q/P422W mutant enzyme in amidophosphoribosyltransferase deficient CHO ade -A cells and in transgenic mice; Homo sapiens [Yamaoka 2001]
- expression of wild-type, Y74A, Y258A, Y258F, K326Q, Y329A, G331I, N351A and Y465A mutant enzyme in Escherichia coli; Escherichia coli [Zhou 1993]
- overexpression of wild-type and P410W mutant enzyme in Escherichia coli; Escherichia coli [Kim 1995]
- used in gene replacment and complementation experiments; Paraphaeosphaeria minitans [Qin 2011]
- wildtype, mutant I198V and variants 1-04 and 2-02 of mutant I198V in pCA24N for expression as N-terminal hexa-His-tagged, C-terminal GFP-tagged proteins in Escherichia coli JMB9 DELTA TrpF (auxotrophic for tryptophan) and/or Escherichia coli KK8(pDM), mutant I198V in pCDF-1b for error-prone PCR based mutagenesis yielding variant 1-04; Escherichia coli K-12 [Patrick 2008]

Purification:
- ammonium sulfate, heat treatment, calcium phosphate gel, DEAE-cellulose; Columba livia [Caskey 1964]
- ammonium sulfate, heat treatment, DEAE-Sepharose, Blue Dextran-Sepharose, hydroxylapatite; Escherichia coli [Messenger 1979]
- DEAE-cellulose, partial purification; Homo sapiens [King 1978]
- from bacterial extracts by desalting on a Bio-Rad 10DG column in presence of 10 mM dithiothreitol, stored at -70°C; Arabidopsis thaliana [Walsh 2007]
- heat treatment, acid precipitation, ammonium sulfate, ethanol, Sephadex G-150, DE-52; Rattus norvegicus [Tsuda 1979]
- hexa-His-tagged mutant I198V and its variant 1-04 by metal affinity chromatography in presence of 1 mM beta-mercaptoethanol and 10% (v/v) glycerol, elution with 250 mM imidazole followed by dialysis; Escherichia coli K-12 [Patrick 2008]
- Ni-affinity column chromatography; Arabidopsis thaliana [Cao 2020]
- partial; Rattus norvegicus, Columba livia, Artemia sp., Homo sapiens [Caskey 1964, Hartman 1958, Liras 1990, Itoh 1976, Holmes 1973]
- partial, ATP-agarose affinity chromatography; Bacillus subtilis [Wong 1979]
- protamine sulfate, DEAE-cellulose; Bacillus subtilis [Wong 1981]
- recombinant enzyme; Aquifex aeolicus [Bera 2000]
- recombinant wild-type and P410W mutant enzyme; Escherichia coli [Kim 1995]
- Sepharose CL-2B, glycerol gradient; Glycine max [Reynoldds 1984]
- streptomycin, ammonium sulfate, Sephadex g-200; Schizosaccharomyces pombe [Nagy 1974]

Application:
- marginal secondary enzyme activities can dramatically improve the fitness of contemporary organisms; Escherichia coli K-12 [Patrick 2008]

Names used:
- ADE4; Eremothecium gossypii [Jimenez 2005]
- amido phosphoribosyltransferase; Homo sapiens [Batool 2013]
- APRT; Homo sapiens [Batool 2013]
- ATASE; Phaseolus vulgaris [Coleto 2016]
- AtGPRT; Arabidopsis thaliana [Walsh 2007]
- Gln phosphoribosylpyrophosphate amidotransferase; Arabidopsis thaliana [Walsh 2007]
- glutamine 5-phosphoribosylpyrophosphate amidotransferase; Escherichia coli [Wang 2009]
- glutamine phosphoribosyl pyrophosphate amidotransferase; Phaseolus vulgaris [Coleto 2016]
- glutamine phosphoribosylpyrophosphate amidotransferase; Escherichia coli K-12, Arabidopsis thaliana, Homo sapiens [Patrick 2008, Walsh 2007, Batool 2013, Bibi 2019, Cao 2020]
- GPAT; Homo sapiens, Phaseolus vulgaris [Batool 2013, Coleto 2016, Bibi 2019]
- GPATase; Escherichia coli [Wang 2009]
- GPRAT; Arabidopsis thaliana [Walsh 2007]
- GPRAT2; Arabidopsis thaliana [Cao 2020]
- phosphoribosyl amidotransferase; Homo sapiens [Goswami 2015]
- phosphoribosyl pyrophosphate amidotransferase; Homo sapiens [Bibi 2019]
- phosphoribosylamidotransferase; Paraphaeosphaeria minitans [Qin 2011]
- PPAT; Homo sapiens [Goswami 2015, Bibi 2019]
- PRAT; Phaseolus vulgaris [Coleto 2016]
- PurF; Salmonella enterica, Escherichia coli K-12 [Browne 2006, Patrick 2008]

References:
[Caskey 1964] Caskey, C.T.; Ashton, D.M.; Wyngaarden, J.B. The enzymology of feedback inhibition of glutamine phosphoribosylpyrophosphate amidotransferase by purine ribonucleotides (1964), J. Biol. Chem., 239, 2570-2579.
[Hartman 1958] Hartman, S.C.; Buchanan, J.M. Biosynthesis of purines. XXI. 5-phosphoribosylpyrophosphate amidotransferase (1958), J. Biol. Chem., 233, 451-455.
[Messenger 1979] Messenger, L.J.; Zalkin, H. Glutamine phosphoribosylpyrophosphate amidotransferase from Escherichia coli. Purification and properties (1979), J. Biol. Chem., 254, 3382-3392.
[Wong 1981] Wong, J.Y.; Bernlohr, D.A.; Turnbough, C.L.; Switzer, R.L. Purification and properties of glutamine phosphoribosylpyrophosphate amidotransferase from Bacillus subtilis (1981), Biochemistry, 20, 5669-5674.
[Wong 1979] Wong, J.Y.; Switzer, R.L. Affinity chromatography of Bacillus subtilis glutamine phosphoribosylpyrophosphate amidotransferase (1979), Arch. Biochem. Biophys., 196, 134-137.
[Liras 1990] Liras, A.; Argomaniz, L.; Llorente, P. Presence, preliminary properties and partial purification of 5-phosphoribosylpyrophosphate amidotransferase from Artemia sp (1990), Biochim. Biophys. Acta, 1033, 114-117.
[Tsuda 1979] Tsuda, M.; Katunuma, N.; Weber, G. Rat liver glutamine 5-phosphoribosyl-1-pyrophosphate amidotransferase [EC 2.4.2.14]. Purification and properties (1979), J. Biochem., 85, 1347-1354.
[Wood 1973] Wood, A.W.; Seegmiller, J.E. Properties of 5-phosphoribosyl-1-pyrophosphate amidotransferase from human lymphoblasts (1973), J. Biol. Chem., 248, 138-143.
[Bernlohr 1981] Bernlohr, D.A.; Switzer, R.L. Reaction of Bacillus subtilis glutamine phosphoribosylpyrophosphate amidotransferase with oxygen: chemistry and regulation by ligands (1981), Biochemistry, 20, 5675-5681.
[Holmes 1981] Holmes, E.W. Kinetic, physical, and regulatory properties of amidophosphoribosyltransferase (1981), Adv. Enzyme Regul., 19, 215-231.
[Zalkin 1983] Zalkin, H. Structure, function, and regulation of amidophosphoribosyltransferase from prokaryotes (1983), Adv. Enzyme Regul., 21, 225-237.
[Itoh 1976] Itoh, R.; Holmes, E.W.; Wyngaarden, J.B. Pigeon liver amidophosphoribosyltransferase. Ligand-induced alterations in molecular and kinetic properties (1976), J. Biol. Chem., 251, 2234-2240.
[Holmes 1973] Holmes, E.W.; McDonald, J.A.; McCord, J.M.; Wyngaarden, J.B.; Kelley, W.N. Human glutamine phosphoribosylpyrophosphate amidotransferase. Kinetic and regulatory properties (1973), J. Biol. Chem., 248, 144-150.
[King 1978] King, G.L.; Boounous, C.G.; Holmes, E.W. Human placental amidophosphoribosyltransferase. Comparison of the kinetics of glutamine and ammonia utilization (1978), J. Biol. Chem., 253, 3933-3938.
[Reynoldds 1984] Reynoldds, P.H.S.; Blevins, D.G.; Randall, D.D. 5-Phosphoribosylpyrophosphate amidotransferase from soybean root nodules: kinetic and regulatory properties (1984), Arch. Biochem. Biophys., 229, 623-631.
[Nagy 1974] Nagy, M.; Reichert, U.; Ribet, A.M. Regulation of purine metabolism in Schizosaccharomyces pombe. IV. Variations in the stability and kinetic parameters of amidophosphoribosyltransferase depending on growth phase and growth conditions (1974), Biochim. Biophys. Acta, 370, 85-95.
[Zhou 1993] Zhou, G.; Charbonneau, H.; Colman, R.F.; Zalkin, H. Identification of sites for feedback regulation of glutamine 5-phosphoribosylpyrophosphate amidotransferase by nucleotides and relationship to residues important for catalysis (1993), J. Biol. Chem., 268, 10471-10481.
[Kim 1995] Kim, J.H.; Wolle, D.; Haridas, K.; Parry, R.J.; Smith, J.L.; Zalkin, H. A stable carbocyclic analog of 5-phosphoribosyl-1-pyrophosphate to probe the mechanism of catalysis and regulation of glutamine phosphoribosylpyrophosphate amidotransferase (1995), J. Biol. Chem., 270, 17394-17399.
[Kim 1996] Kim, J.H.; Krahn, J.M.; Tomchick, D.R.; Smith, J.L.; Zalkin, H. Structure and function of the glutamine phosphoribosylpyrophosphate amidotransferase glutamine site and communication with the phosphoribosylpyrophosphate site (1996), J. Biol. Chem., 271, 15549-15557.
[Chen 1997] Chen, S.; Tomchick, D.R.; Wolle, D.; Hu, P.; Smith, J.L.; Switzer, R.L.; Zalkin, H. Mechanism of the synergistic end-product regulation of Bacillus subtilis glutamine phosphoribosylpyrophosphate amidotransferase by nucleotides (1997), Biochemistry, 36, 10718-10726.
[Muchmore 1998] Muchmore, C.R.; Krahn, J.M.; Kim, J.H.; Zalkin, H.; Smith, J.L. Crystal structure of glutamine phosphoribosylpyrophosphate amidotransferase from Escherichia coli (1998), Protein Sci., 7, 39-51.
[Bera 2000] Bera, A.K.; Chen, S.; Smith, J.L.; Zalkin, H. Temperature-dependent function of the glutamine phosphoribosylpyrophosphate amidotransferase ammonia channel and coupling with glycinamide ribonucleotide synthetase in a hyperthermophile (2000), J. Bacteriol., 182, 3734-3739.
[Yamaoka 2001] Yamaoka, T.; Yano, M.; Kondo, M.; Sasaki, H.; Hino, S.; Katashima, R.; Moritani, M.; Itakura, M. Feedback inhibition of amidophosphoribosyltransferase regulates the rate of cell growth via purine nucleotide, DNA, and protein syntheses (2001), J. Biol. Chem., 276, 21285-21291.
[Jimenez 2005] Jimenez, A.; Santos, M.A.; Pompejus, M.; Revuelta, J.L. Metabolic engineering of the purine pathway for riboflavin production in Ashbya gossypii (2005), Appl. Environ. Microbiol., 71, 5743-5751.
[Browne 2006] Browne, B.A.; Ramos, A.I.; Downs, D.M. PurF-independent phosphoribosyl amine formation in yjgF mutants of Salmonella enterica utilizes the tryptophan biosynthetic enzyme complex anthranilate synthase-phosphoribosyltransferase (2006), J. Bacteriol., 188, 6786-6792.
[Patrick 2008] Patrick, W.M.; Matsumura, I. A study in molecular contingency: glutamine phosphoribosylpyrophosphate amidotransferase is a promiscuous and evolvable phosphoribosylanthranilate isomerase (2008), J. Mol. Biol., 377, 323-336.
[Walsh 2007] Walsh, T.A.; Bauer, T.; Neal, R.; Merlo, A.O.; Schmitzer, P.R.; Hicks, G.R.; Honma, M.; Matsumura, W.; Wolff, K.; Davies, J.P. Chemical genetic identification of glutamine phosphoribosylpyrophosphate amidotransferase as the target for a novel bleaching herbicide in Arabidopsis (2007), Plant Physiol., 144, 1292-1304.
[Wang 2009] Wang, X.S.; Roitberg, A.E.; Richards, N.G. Computational studies of ammonia channel function in glutamine 5-phosphoribosylpyrophosphate amidotransferase (2009), Biochemistry, 48, 12272-12282.
[Qin 2011] Qin, L.; Gong, X.; Xie, J.; Jiang, D.; Cheng, J.; Li, G.; Huang, J.; Fu, Y. Phosphoribosylamidotransferase, the first enzyme for purine de novo synthesis, is required for conidiation in the sclerotial mycoparasite Coniothyrium minitans (2011), Fungal Genet. Biol., 48, 956-965.
[Batool 2013] Batool, S.; Nawaz, M.S.; Kamal, M.A. In silico analysis of the amido phosphoribosyltransferase inhibition by PY873, PY899 and a derivative of isophthalic acid (2013), Invest. New Drugs, 31, 1355-1363.
[Goswami 2015] Goswami, M.; Chen, G.; Chakravarthi, B.; Pathi, S.; Anand, S.; Carskadon, S.; Giordano, T.; Chinnaiyan, A.; Thomas, D.; Palanisamy, N.; Beer, D.; Varambally, S. Role and regulation of coordinately expressed de novo purine biosynthetic enzymes PPAT and PAICS in lung cancer (2015), Oncotarget, 6, 23445-23461.
[Coleto 2016] Coleto, I.; Trenas, A.T.; Erban, A.; Kopka, J.; Alamillo, M.P. Functional specialization of one copy of glutamine phosphoribosyl pyrophosphate amidotransferase in ureide production from symbiotically fixed nitrogen in Phaseolus vulgaris (2016), Plant Cell Environ., 39, 1767-1779.
[Bibi 2019] Bibi, N.; Parveen, Z.; Nawaz, M.S.; Kamal, M.A. In silico structure modeling and molecular docking analysis of phosphoribosyl pyrophosphate amidotransferase (PPAT) with antifolate inhibitors (2019), Curr. Cancer Drug Targets, 19, 408-416 .
[Cao 2020] Cao, X.; Du, B.; Han, F.; Zhou, Y.; Ren, J.; Wang, W.; Chen, Z.; Zhang, Y. Crystal structure of the chloroplastic glutamine phosphoribosylpyrophosphate amidotransferase GPRAT2 from Arabidopsis thaliana (2020), Front. Plant Sci., 11, 157 .